Relations of Homo sapiens NEMP1 in Comparative Toxicogenomics Database, through Pathway Commons
Gene-to-gene relations here were derived automatically, often by joining two papers through a shared chemical. They need not mean that one gene acts on the other.

NEMP1 has its state changed by AQP7 [PMID 11972053, 32406909]; AQP9 [PMID 11972053, 19341753, 32406909]; AS3MT [PMID 28537708, 32406909]; CTSL [PMID 23968587, 32406909]; GSTO1 [PMID 16930657, 32406909]; PNP [PMID 12928150, 19248796, 32406909]; SLCO1B1 [PMID 16479312, 32406909].
NEMP1 is affected by 17beta-estradiol [PMID 19167446]; Dasatinib [PMID 20579391]; Resveratrol [PMID 19167446]; S-(1,2-dichlorovinyl)-L-cysteine [PMID 35811015]; acrylamide [PMID 32763439]; aflatoxin B1 [PMID 20106945]; all-trans-retinoic acid [PMID 15498508, 33167477]; aristolochic acid A [PMID 33212167]; arsenite(3-) [PMID 32406909]; benzo[a]pyrene [PMID 32234424]; benzo[a]pyrene diol epoxide I [PMID 26238291]; bis(2-ethylhexyl) phthalate [PMID 31163220]; bisphenol A [PMID 31601247]; bisphenol F [PMID 31601247]; calcitriol [PMID 21592394]; coumestrol [PMID 19167446]; cyclosporin A [PMID 20106945]; doxorubicin [PMID 29803840]; ethyl methanesulfonate [PMID 23649840]; formaldehyde [PMID 23649840]; fulvestrant [PMID 31601247]; hydrogen peroxide [PMID 20044591]; leflunomide [PMID 28988120]; lipopolysaccharide [PMID 35811015]; lucanthone [PMID 21148553].
NEMP1 is affected by methyl methanesulfonate [PMID 23649840]; paracetamol [PMID 22230336, 33387578]; protein kinase inhibitor [PMID 28003376]; quercetin [PMID 21632981]; tamibarotene [PMID 15498508]; testosterone [PMID 21592394]; zoledronic acid [PMID 20977926].
NEMP1 is in a complex with G3BP1.